Category: bmp
Organism: Homo sapiens
Source: OmniPath, functional category of intercellular communication
Parent category: ligand

Members (2):
- BMP1, BMP4